MNXR159820: O6 antigen polymerase periplasm

Reaction: O6 antigen x2 undecaprenyl diphosphate (MNXM1093451) + undecaprenyl diphosphate (MNXM1364680) = 2 O6 antigen undecaprenyl diphosphate (MNXM1093455)
Not balanced or not checked.
Compounds:
- O6 antigen x2 undecaprenyl diphosphate (MNXM1093451; biggM:o6a2und)
- undecaprenyl diphosphate (MNXM1364680; chebi:53042), C55H92O7P2, charge 0, SMILES CC(C)=CCCC(C)=CCCC(C)=CCCC(C)=CCCC(C)=CCCC(C)=CCCC(C)=CCCC(C)=CCCC(C)=CCCC(C)=CCCC(C)=CCOP(=O)(O)OP(=O)(O)O
- O6 antigen undecaprenyl diphosphate (MNXM1093455; biggM:o6aund)

The same reaction in each source database:
- BiGG O6AP1pp (O6 antigen polymerase periplasm): H+ + Undecaprenyl diphosphate + O6 antigen x2 undecaprenyl diphosphate C123H210NO54P2 = 2 O6 antigen undecaprenyl diphosphate C89H150N2O32P2
